# 2-deoxy-D-gluconate 3-dehydrogenase
EC 1.1.1.125
Class: Oxidoreductases > Acting on the CH-OH group of donors > With NAD+ or NADP+ as acceptor
Systematic name: 2-deoxy-D-gluconate:NAD+ 3-oxidoreductase
Also called: 2-deoxygluconate dehydrogenase

[Reaction]
* 2-deoxy-D-gluconate + NAD+ = 3-dehydro-2-deoxy-D-gluconate + NADH + H+

[Reactions in KEGG]
* 2-Dehydro-3-deoxy-D-gluconate + NAD+ <=> (4S)-4,6-Dihydroxy-2,5-dioxohexanoate + NADH + H+ (R01542)
* 2-Deoxy-D-gluconate + NAD+ <=> 3-Dehydro-2-deoxy-D-gluconate + NADH + H+ (R04049)

[Substrates]
* 2-deoxy-D-gluconate; NAD+

[Products]
* 3-dehydro-2-deoxy-D-gluconate; NADH; H+

[History]
* EC 1.1.1.125 created 1972

[References]
* EICHHORN MM and CYNKIN MA. MICROBIAL METABOLISM OF 2-DEOXYGLUCOSE; 2-DEOXYGLUCONIC ACID DEHYDROGENASE. Biochemistry 4:159-65 (1965) PMID:14285233
